Organism: Homo sapiens

Regulation collected from pathway and interaction resources:
- APP (Amyloid-beta precursor protein) activates [this gene product] [BioGRID, HINT, HPRD, IntAct, Wang; PMID 19251705, 28869759, 10531052, 10677483, 12901838, 22801501, 30538620, 31996371, 32814053]
- ROCK2 (Rho-associated protein kinase 2) acts on [this gene product] [HPRD, PhosphoSite, iPTMnet, phosphoELM; PMID 11278841, 11860271, 15615712, 24305806, 28946017]
- CDK5 (Cyclin-dependent kinase 5) activates [this gene product] [PhosphoSite, REACH, RLIMS-P, SIGNOR, Sparser, iPTMnet; PMID 26317805, 27044452, 31892243]
- CSNK1A1 (Casein kinase I isoform alpha) acts on [this gene product] [HPRD, PhosphoPoint, PhosphoSite, iPTMnet, phosphoELM; PMID 11278841, 11860271]
- CSNK1D (Casein kinase I isoform delta) acts on [this gene product] [HPRD, HPRD-phos, PhosphoPoint, PhosphoSite, SIGNOR, iPTMnet, phosphoELM; PMID 11278841, 11860271]
- CDK5+CDK5R1 complex activates [this gene product] [SIGNOR; PMID 26317805]
- CUL1+RBX1+SKP1 complex inhibits [this gene product] [SIGNOR; PMID 20854419]
- FBXO2 (F-box only protein 2) inhibits [this gene product] [SIGNOR; PMID 20854419]
- FURIN (Furin) acts on [this gene product] [HPRD, HPRD-phos; PMID 10887202]
- MAPK14 (Mitogen-activated protein kinase 14) acts on [this gene product] [PhosphoSite; PMID 26663083]
- NCSTN (Nicastrin) activates [this gene product] [HPRD, Wang; PMID 12054507]
- STUB1 (E3 ubiquitin-protein ligase CHIP) inhibits [this gene product] [SIGNOR; PMID 25773675]
- USP8 (Ubiquitin carboxyl-terminal hydrolase 8) activates [this gene product] [SIGNOR; PMID 27302062]
- Signalling regulators without a cited paper, each activates [this gene product]: BACE2, IFNG, TNF [Wang]
- Signalling regulators without a cited paper, each inhibits [this gene product]: BAG1, RARB, RTN3, SAFB [KEGG]
- SP1 (Transcription factor Sp1) induces transcription of [this gene product] [ExTRI, GOA, TRRUST, DoRothEA confidence D; PMID 14701757, 15681800, 15857888, 21712774, 22275252]
- NFKB1 complex induces transcription of [this gene product] [ExTRI, GOA, TRRUST; PMID 17385716, 18263584, 21329555, 21738321]
- NFKB1+NFKB2 complex induces transcription of [this gene product] [ExTRI, GOA, TRRUST; PMID 17385716, 18263584, 21329555, 21738321]
- NFKB1+REL complex induces transcription of [this gene product] [ExTRI, GOA, TRRUST; PMID 17385716, 18263584, 21329555, 21738321]
- NFKB1+RELA complex induces transcription of [this gene product] [ExTRI, GOA, TRRUST; PMID 17385716, 18263584, 21329555, 21738321]
- NFKB1+RELB complex induces transcription of [this gene product] [ExTRI, GOA, TRRUST; PMID 17385716, 18263584, 21329555, 21738321]
- NFKB2 complex induces transcription of [this gene product] [ExTRI, GOA, TRRUST; PMID 17385716, 18263584, 21329555, 21738321]
- NFKB2+REL complex induces transcription of [this gene product] [ExTRI, GOA, TRRUST; PMID 17385716, 18263584, 21329555, 21738321]
- NFKB2+RELA complex induces transcription of [this gene product] [ExTRI, GOA, TRRUST; PMID 17385716, 18263584, 21329555, 21738321]
- NFKB2+RELB complex induces transcription of [this gene product] [ExTRI, GOA, TRRUST; PMID 17385716, 18263584, 21329555, 21738321]
- REL complex induces transcription of [this gene product] [ExTRI, GOA, TRRUST; PMID 17385716, 18263584, 21329555, 21738321]
- RELA complex induces transcription of [this gene product] [ExTRI, GOA, TRRUST; PMID 17385716, 18263584, 21329555, 21738321]
- RELA+RELB complex induces transcription of [this gene product] [ExTRI, GOA, TRRUST; PMID 17385716, 18263584, 21329555, 21738321]
- RELB complex induces transcription of [this gene product] [ExTRI, GOA, TRRUST; PMID 17385716, 18263584, 21329555, 21738321]
- REL+RELA complex induces transcription of [this gene product] [ExTRI, GOA, TRRUST; PMID 17385716, 18263584, 21329555, 21738321]
- REL+RELB complex induces transcription of [this gene product] [ExTRI, GOA, TRRUST; PMID 17385716, 18263584, 21329555, 21738321]
- PPARG (Peroxisome proliferator-activated receptor gamma) represses transcription of [this gene product] [ExTRI, NTNU.Curated; PMID 16407166, 16904810]
- RELA (Transcription factor p65) activates (majority of sources) or inhibits [this gene product] [ExTRI, GOA, TRRUST, DoRothEA confidence D; PMID 17385716, 21329555]
- TFAP2A (Transcription factor AP-2-alpha) induces transcription of [this gene product] [ExTRI, RegNetwork, TRED, TRRUST, DoRothEA confidence A; PMID 14701757, 15059977]
- AR (Androgen receptor) regulates transcription of [this gene product] [HTRIdb; PMID 20610535]
- CTNNB1 (Catenin beta-1) represses transcription of [this gene product] [Pavlidis2021; PMID 25384422]
- FOXP3 (Forkhead box protein P3) regulates transcription of [this gene product] [HTRIdb; PMID 20554955]
- GATA1 (Erythroid transcription factor) induces transcription of [this gene product] [ExTRI, JASPAR, NTNU.Curated, TFactS, TRRUST, DoRothEA confidence C; PMID 12815710]
- HIF1A (Hypoxia-inducible factor 1-alpha) induces transcription of [this gene product] [ExTRI, Pavlidis2021; PMID 17303576]
- NFKB1 (Nuclear factor NF-kappa-B p105 subunit) represses transcription of [this gene product] [ExTRI, TRRUST, DoRothEA confidence D; PMID 17385716]
- STAT3 (Signal transducer and activator of transcription 3) induces transcription of [this gene product] [ExTRI, NTNU.Curated; PMID 18341989]
- TCF7L2 (Transcription factor 7-like 2) represses transcription of [this gene product] [Pavlidis2021; PMID 25384422]
- YY1 (Transcriptional repressor protein YY1) induces transcription of [this gene product] [ExTRI, NTNU.Curated; PMID 16539685]
- hsa-miR-107 targets the mRNA of [this gene product] [miR2Disease, miRTarBase, miRecords; PMID 18234899, 20489155, 32674073]
- hsa-miR-29c targets the mRNA of [this gene product] [miRTarBase; PMID 21565331, 25973041]
- hsa-miR-16 targets the mRNA of [this gene product] [miRTarBase; PMID 26440600]
- hsa-miR-298 targets the mRNA of [this gene product] [miR2Disease, miRTarBase; PMID 18642050]
- hsa-miR-29a-3p targets the mRNA of [this gene product] [miR2Disease, miRTarBase, miRecords; PMID 18434550]
- hsa-miR-29b targets the mRNA of [this gene product] [miR2Disease, miRTarBase, miRecords; PMID 18434550]
- hsa-miR-328-3p targets the mRNA of [this gene product] [miRTarBase; PMID 18716028]
- hsa-miR-339 targets the mRNA of [this gene product] [miRTarBase; PMID 24352696]
- hsa-miR-9 targets the mRNA of [this gene product] [miRTarBase, miRecords; PMID 18434550]
- Cleavage at Glu46 by FURIN [HPRD; PMID 10887202]
- Phosphorylation at Ser83 by MAPK14 [PhosphoSite]
- Phosphorylation at Thr252 by CDK5 [PhosphoSite, REACH, RLIMS-P, SIGNOR, Sparser; PMID 26317805, 27044452, 31892243]; CDK5R1 [SIGNOR; PMID 26317805]
- Phosphorylation at Ser429 by CSNK1A1 [KEA; PMID 11278841, 11860271]; CSNK1D [HPRD, KEA; PMID 11278841, 11860271]
- Phosphorylation at Ser454 by CSNK1A1 [KEA; PMID 11278841, 11860271]; CSNK1D [HPRD, KEA; PMID 11278841, 11860271]
- Phosphorylation at Ser473 by CSNK1A1 [KEA; PMID 11278841, 11860271]; CSNK1D [HPRD, KEA; PMID 11278841, 11860271]
- Phosphorylation at Ser498 by CSNK1A1 [HPRD, KEA, PhosphoSite, phosphoELM; PMID 11278841, 11860271]; CSNK1D [HPRD, KEA, PhosphoSite, SIGNOR, phosphoELM; PMID 11278841, 11860271]; ROCK2 [HPRD, PhosphoSite, phosphoELM]
- Binding partners, no direction known: GGA1 [HINT, IntAct, Lit-BM-17; PMID 14567678, 15117318, 15466887, 15886016, 26053850]; GGA2 [HINT, HPRD; PMID 14567678, 26053850, 12135764]; PSEN1 [HPRD, IntAct, MPPI; PMID 12901838]

Intercellular roles and location: cell surface, cell surface enzyme, extracellular, intracellular, plasma membrane, plasma membrane transmembrane, receptor, transmembrane

Target: BACE1
Identifier: P56817
Protein name: Beta-secretase 1